Possible Homo sapiens genes, matched automatically to the figure's text: WNT1, GSK3B, APC, CTNNB1, FOS, JUN, CCND1, DMP1, CDK4, MDM2, CDC25A, DHFR

Caption: HER2/neu is an orphan receptor that can be activated by overexpression or mutation of the transactivating domain (rat neu). Overexpression of HER2/neu results in enhanced cell survival and mitogenicity and its deregulation can lead to breast tumorigenesis. Erk activation by the Ras–Raf pathway leads to cell proliferation through the activation of a number of nuclear targets. Activation of the PI3K–Akt pathway results in enhanced survival through inhibition of proapoptosis proteins, such as Bad, GSK3 and the transcription factor FKHR-L1. A major mitogenic player acting downstream of ErbB2 is cyclin D1 []. Once bound by Wnt, the Frizzled/LDL-related protein (LRP) coreceptor complex activates the canonical signaling pathway. Frizzled interacts with Dsh, a cytoplasmic protein that functions upstream of β-catenin and the kinase GSK3β. Wnt signaling controls phosphorylation of Dsh. Wnts are thought to induce the phosphorylation of LRP by GSK3β and CK1γ, thus regulating the docking of Axin. The recruitment of Axin away from the destruction complex leads to the stabilization of β-catenin. In the nucleus, β-catenin displaces Groucho from Tcf/Lef to promote the transcription of Wnt target genes, one of which is cyclin D1. As indicated, a number of pathways lead from the receptors to enhanced activation of cyclin D1, thereby promoting cell cycle progression. c-Myc is one of the direct targets of E2Fs. Although both c-Myc and cyclin D1 rescue the CSF-1 response and regulate each other [], MMTV-Myc-induced breast cancer development is not dependent on cyclin D1 []. Dmp1 is a unique transcription factor that regulates the Arf-Mdm2-p53 tumor surveillance pathway [–].APC: Adenomatosis polyposis coli; Cdc25: Cell division cycle 25; Dsh: Dishevelled; DHFR: Dihydrofolate reductase; GSK3β: Glycogen synthase kinase 3β; IKK: IκB kinase; LEF: Lymphoid enhancer-binding factor; Polα: DNA polymerase α; TCF: T-cell factor; TK: Thymidine kinase; TS: Thymidylate synthase.
Paper: MMTV mouse models and the diagnostic values of MMTV-like sequences in human breast cancer. Pankaj Taneja, et al. Expert Rev Mol Diagn. ;9(5):423-440. PMC2759974, F1
Pathway figure: MMTV mouse models and the diagnostic values of MMTV-like sequences in human breast cancer
